SAP30L-AS1 (Homo sapiens): relations recorded in Comparative Toxicogenomics Database

SAP30L-AS1 is affected by BKM120 [PMID 36139627]; acrylamide [PMID 32763439]; butanal [PMID 26079696]; cisplatin [PMID 27392435]; entinostat [PMID 27188386]; sotorasib [PMID 36139627]; trametinib [PMID 36139627].